TRIM65 (Homo sapiens): relations recorded in Comparative Toxicogenomics Database
Gene-to-gene relations here were derived automatically, often by joining two papers through a shared chemical. They need not mean that one gene acts on the other.

TRIM65 has its state changed by OGA.
TRIM65 is affected by Arsenic [PMID 25304211]; Lactic Acid [PMID 30851411]; N(alpha)-methyl-L-tryptophan [PMID 31054353]; acrylamide [PMID 32763439]; all-trans-retinoic acid [PMID 33167477]; aristolochic acid A [PMID 33212167]; bisphenol A [PMID 30903817]; bortezomib [PMID 20977926]; cisplatin [PMID 27392435]; cyclosporin A [PMID 25562108]; enzyme inhibitor [PMID 23301498]; leflunomide [PMID 28988120]; perfluorononanoic acid [PMID 25812627]; perfluorooctane-1-sulfonic acid [PMID 25812627]; perfluorooctanoic acid [PMID 25812627]; testosterone [PMID 33359661]; urethane [PMID 28818685]; valproic acid [PMID 25979313, 29154799].